ERK cascade ( EGF signaling pathway Diagram )
Source: INOH, through Pathway Commons. Organism: Homo sapiens.
Pathway Commons derived these pairs by rule from the database's reactions. Any PMIDs belong to those reactions, and may not test the pair. Where INOH names a whole class, such as kinases, every member is listed, tested or not.

Binary relations derived from the pathway's reactions:
MAP2K1 changes the state of MAPK1 [PMID 1330321, 1381507, 3287375, 7559390, 7651428, 7898932 and 983 more]; MAPK3 [PMID 1330321, 1381507, 1835084, 3287375, 7535768, 7559390 and 1109 more].
MAP2K2 changes the state of MAPK1 [PMID 1330321, 1381507, 3287375, 7559390, 7651428, 7898932 and 154 more]; MAPK3 [PMID 1330321, 1381507, 1835084, 3287375, 7535768, 7559390 and 1099 more].
Each of MAPK1, MAPK3 changes the state of ELK1 [PMID 7588619, 7889942, 8007980, 8262053, 8386592, 8477450 and 45 more].
MAP2K1 controls phosphorylation of MAPK1 [PMID 1330321, 1381507, 7559390, 7651428, 7898932, 7992057 and 938 more]; MAPK3 [PMID 1330321, 1381507, 1835084, 7535768, 7559390, 7651428 and 1060 more].
MAP2K2 controls phosphorylation of MAPK1 [PMID 1330321, 1381507, 7559390, 7651428, 7898932, 7992057 and 110 more]; MAPK3 [PMID 1330321, 1381507, 1835084, 7535768, 7559390, 7651428 and 1059 more].
Each of MAPK1, MAPK3 controls phosphorylation of ELK1 [PMID 7588619, 7889942, 8007980, 8262053, 8386592, 8477450 and 42 more].

Genes (5): ELK1, MAP2K1, MAP2K2, MAPK1, MAPK3